p75NTR regulates axonogenesis

Organism: Homo sapiens
Source: Reactome R-HSA-193697; GO: regulation of axonogenesis (GO:0050770)

p75NTR modulates axonal growth by regulating the activity of small GTPases like RHOA and RHOB, that control the state of actin polymerization. The best studied is RHOA. In its active, GTP-bound form, RHOA rigidifies the actin cytoskeleton, thereby inhibiting axonal elongation and causing growth cone collapse. Depending on the ligand that binds to it, p75NTR can either promote or inhibit axonal growth, Neurotrophin binding leads to inhibition of RHOA activity and axonal growth. Axonal growth inhibition is caused by myelin molecules named MDGIs (myelin-derived growth inhibitors), such as NOGO, MAG, OMGP. MDGIs bind to a complex made up of p75NTR and the NOGO receptor, causing RHOA activation and axonal growth inhibition.
PMID: 17335080

Parent pathway: p75 NTR receptor-mediated signalling
Contains the pathways:
- Axonal growth stimulation
- Axonal growth inhibition (RHOA activation)

Members (sub-pathways included) (9): ARHGDIA, LINGO1, MAG, MCF2, NGF, NGFR, OMG, RHOA, RTN4